Regulated entity: KLRK1
Type: protein
Organism: Homo sapiens
Identifier: P26718
Protein name: NKG2-D type II integral membrane protein

Curated causal relations that act on it:
- ULBP2 (UL16-binding protein 2) up-regulates KLRK1 by binding.
  Evidence (PMID 10894171; Homo sapiens, T-lymphocyte): Here we describe a family of gpi-anchored cell surface proteins that function as ligands for the mouse activating nkg2d receptor. These molecules are encoded by the retinoic acid early inducible (rae-1) and h60 minor histocompatibility antigen genes on mouse chromosome 10 and show weak homology with mhc class i.